Left side:
- 2-hydroxyglutarate [2-hydroxyglutarate(2−)]: CHEBI:11596; formula C5H6O5, charge -2; SMILES O=C([O-])CCC(O)C(=O)[O-]
- NAD(+) [NAD(1−)]: CHEBI:57540; formula C21H26N7O14P2, charge -1; SMILES NC(=O)c1ccc[n+]([C@@H]2O[C@H](COP(=O)([O-])OP(=O)([O-])OC[C@H]3O[C@@H](n4cnc5c(N)ncnc54)[C@H](O)[C@@H]3O)[C@@H](O)[C@H]2O)c1
Right side:
- 2-oxoglutarate [2-oxoglutarate(2−)]: CHEBI:16810; formula C5H4O5, charge -2; SMILES O=C([O-])CCC(=O)C(=O)[O-]
- NADH [NADH(2−)]: CHEBI:57945; formula C21H27N7O14P2, charge -2; SMILES NC(=O)C1=CN([C@@H]2O[C@H](COP(=O)([O-])OP(=O)([O-])OC[C@H]3O[C@@H](n4cnc5c(N)ncnc54)[C@H](O)[C@@H]3O)[C@@H](O)[C@H]2O)C=CC1
- H(+) [hydron]: CHEBI:15378; formula H, charge 1; SMILES [H+]
Reaction SMILES (left to right): O=C([O-])CCC(O)C(=O)[O-].NC(=O)C1=CC=C[N+]([C@@H]2O[C@H](COP(=O)([O-])OP(=O)([O-])OC[C@H]3O[C@@H](N4C=NC5=C4N=CN=C5N)[C@H](O)[C@@H]3O)[C@@H](O)[C@H]2O)=C1>>O=C([O-])CCC(=O)C(=O)[O-].NC(=O)C1=CN([C@@H]2O[C@H](COP(=O)([O-])OP(=O)([O-])OC[C@H]3O[C@@H](N4C=NC5=C4N=CN=C5N)[C@H](O)[C@@H]3O)[C@@H](O)[C@H]2O)C=CC1.[H+]
Status: approved, chemically balanced.

Enzymes curated in Swiss-Prot (3 proteins, 3 organisms):
- Escherichia coli (strain K12): hcxB, Hydroxycarboxylate dehydrogenase B (P30178; experimental; PMID:27941785)
- Escherichia coli O157:H7: hcxB, Hydroxycarboxylate dehydrogenase B (P58409; by similarity)
- Pseudomonas aeruginosa (strain ATCC 15692 / DSM 22644 / CIP 104116 / JCM 14847 / LMG 12228 / 1C / PRS 101 / PAO1): wbpB, UDP-N-acetyl-2-amino-2-deoxy-D-glucuronate oxidase (G3XD23)

Literature: PMID:20690587, PMID:19348502

These participants make up RHEA:13449: 2-hydroxyglutarate + NAD(+) = 2-oxoglutarate + NADH + H(+)
Cross-references: KEGG R08198
General form of 1 reaction(s):
- (R)-2-hydroxyglutarate + NAD(+) = 2-oxoglutarate + NADH + H(+) (RHEA:49612)
